Ahrr (MGI:MGI:1333776)
Organism: Mus musculus
Type: Gene Ontology causal activity model

Annotated activities:
- Ahrr acts causally upstream of or within xenobiotic metabolic process [author statement supported by traceable reference: PMID 9887096]